Regulon: LexA regulon
Species: Bradyrhizobium japonicum USDA 110
Database: RegPrecise 3
Biological process: SOS response
Effector: DNA damage
Regulator family: LexA
Regulator locus tag: blr4826
Regulog: LexA - Rhizobiales
Regulator type: Transcription factor
Regulation mode: repressor
Size: 15 genes in 11 operons
Method: comparative genomics reconstruction; positions are relative to the first gene's start codon

Regulated operons:
- lexA. Site: GTTCATGATTTGTTT at -88 (score 5.2). Genes: lexA (blr4826): SOS-response repressor and protease LexA (EC 3.4.21.88).
- uvrA. Site: GTTCTTCCTACGTTC at -112 (score 4.8). Genes: uvrA (blr4702): Excinuclease ABC subunit A.
- PF04055. Site: GTTCTTGATTTGTTC at -38 (score 5.7). Genes: PF04055 (blr2519): Radical SAM domain protein.
- recA. Sites: GAACATATTGCGAAC at -108 (score 1.6); GAACAAATAGGGTAC at -90 (score 0.9). Genes: recA (bll5755): Recombinase A.
- xthA. Site: GTTTGCATTTTGTTC at -21 (score 4.5). Genes: xthA (blr4761): Exodeoxyribonuclease III (EC 3.1.11.2).
- rna. Site: GTTCTTGAAATGTTC at -63 (score 4.9). Genes: rna (blr7466): Ribonuclease T2.
- imuA-imuB-dnaE2. Site: GAACATATCATGAAC at -81 (score 1.8). Genes: imuA (blr3024): Predicted RecA/RadA recombinase; imuB (blr3025): DNA polymerase-like protein PA0670; dnaE2 (blr3026): DNA polymerase III alpha subunit (EC 2.7.7.7).
- ruvC-ruvA-ruvB. Site: GTTCTGTTTCTGTTT at -47 (score 4.6). Genes: ruvC (blr1535): Crossover junction endodeoxyribonuclease RuvC (EC 3.1.22.4); ruvA (blr1536): Holliday junction DNA helicase RuvA; ruvB (blr1537): Holliday junction DNA helicase RuvB.
- yifB. Site: GTTCCCGTATTGTTC at -74 (score 4.9). Genes: yifB (bll0661): Conserved hypothetical protein.
- rmuC. Site: GTTCGCTATTCGTTC at -15 (score 4.8). Genes: rmuC (blr8110): DNA recombination protein RmuC.
- ssb. Site: GAACAAATCTGGAAC at -169 (score 1.2). Genes: ssb (bll4698): Single-stranded DNA-binding protein.
